# YhcF regulon

Organism: Listeria seeligeri serovar 1/2b str. SLCC3954
Source: RegPrecise 3
Regulator type: Transcription factor
Size: 3 genes in 1 operons
Method: comparative genomics reconstruction; positions are relative to the first gene's start codon

Regulated operons:
Operon yhcF-yhcG-yhcI
  Site: AGTGTACTATTTACTTAATACACT at -47 (score 6.8)
  yhcF (lse_1696): Transcriptional regulator, GntR family
  yhcG (lse_1695): ABC-type multidrug transport system, ATPase component
  yhcI (lse_1694): ABC-type multidrug transport system, permease component

Biological process: Multidrug efflux; Multidrug resistance
Regulator family: GntR/Others
Regulator locus tag: lse_1696
Regulog: YhcF - Listeriaceae
